L-tryptophan---pyruvate aminotransferase
KEGG ortholog K16903
Symbol: TAA1
EC: 2.6.1.99

[Reactions catalysed]
- L-Tryptophan + Pyruvate <=> Indolepyruvate + L-Alanine (R10180)

[Pathways]
- Tryptophan metabolism (map00380)
- Metabolic pathways (map01100)
- Plant hormone signal transduction (map04075)

[Functional classification]
- Enzymes > 2. Transferases > 2.6  Transferring nitrogenous groups > 2.6.1  Transaminases > 2.6.1.99  L-tryptophan---pyruvate aminotransferase

[Genes in model organisms]
- Arabidopsis thaliana (thale cress): TAR1, TAA1, TAR2
- Oryza sativa japonica (Japanese rice): FIB, 4337930

[References]
- Phillips KA et al. vanishing tassel2 encodes a grass-specific tryptophan aminotransferase required for vegetative and reproductive development in maize. Plant Cell 23:550-66 (2011) doi:10.1105/tpc.110.075267
- Zhao Y. Auxin biosynthesis: a simple two-step pathway converts tryptophan to indole-3-acetic acid in plants. Mol Plant 5:334-8 (2012) doi:10.1093/mp/ssr104
